Ranbp3: innate immunity interactions
Curated in InnateDB. Organism: Mus musculus.

- Complex of 291 interactors (physical association; G3bp1 rna, Mug1 rna, Sepsecs rna, Kif24 rna, Rtn3 rna, Tmem210 rna, Bpifb5 rna, Bcas1 rna, Mamld1 rna, 4933411K16Rik rna, Mfge8 rna, Tead3 rna, Cope rna, P4htm rna, Dnttip1 rna, Rab11fip2 rna, Dnajc10 rna, Src rna, Fbxo28 rna, Fstl4 rna, Mrpl15 rna, Zc3h10 rna, Mob3b rna, Mt4 rna, Bdkrb1 rna, Hmox1 rna, 6030452D12Rik rna, Ubr3 rna, Ikbke rna, Ctnna1 rna, Dcaf7 rna, Kndc1 rna, Camk1g rna, Dcaf5 rna, Hira rna, Ranbp2 rna, Kpnb1 rna, Mink1 rna, BC025446 rna, 1700019G17Rik rna, Ddx17 rna, Taar9 rna, Pgf rna, Mapk8ip2 rna, Rps2 rna, Slc25a4 rna, Chid1 rna, Slc25a1 rna, Pycrl rna, Tmprss3 rna, Gm6460 rna, Draxin rna, Tnxb rna, Fus rna, Rangap1 rna, Stk17b rna, Gtpbp6 rna, Fgfr4 rna, Miox rna, 2310061C15Rik rna, Tnrc6c rna, Nlrc5 rna, Epn1 rna, Dlst rna, Neu1 rna, Asb13 rna, Rere rna, Luc7l2 rna, Srsf1 rna, Ccnc rna, Ebf4 rna, Chd4 rna, Mknk2 rna, Hadh rna, Scarf2 rna, 2310036O22Rik rna, Acsf2 rna, Cxcr4 rna, Ddi2 rna, Mtch2 rna, Zfp692 rna, Ifngr2 rna, March6 rna, Rundc3a rna, Snhg3 rna, Kpna2 rna, Sox15 rna, BC005537 rna, Hdac10 rna, Pcsk7 rna, Npm3 rna, Pfkl rna, Gabarap rna, Serpina10 rna, Ddx51 rna, Sdk2 rna, Csnk1g2 rna, Pi4ka rna, Rnf115 rna, Sumo3 rna, Gnpat rna, Masp2 rna, Tbrg4 rna, Vamp2 rna, Sdf2l1 rna, Alg9 rna, Cth rna, Parvg rna, Tssk5 rna, Sh3rf1 rna, Zranb2 rna, Sec24c rna, Recql5 rna, Psmd6 rna, Parl rna, Rsl24d1 rna, Rnf5 rna, Mdn1 rna, Rab4b rna, Rexo1 rna, Thumpd3 rna, Atp13a2 rna, Pou2af1 rna, Timm23 rna, Chd3 rna, Tmbim6 rna, Ifrd2 rna, Srsf5 rna, Gnas rna, Smg5 rna, Hnrnpab rna, Mal rna, Pex19 rna, Srpr rna, Rnf4 rna, Olfr1163 rna, Traf2 rna, Bap1 rna, Aspa rna, Shisa5 rna, Acaca rna, Ddx50 rna, Olfr684 rna, Rbx1 rna, Coq6 rna, Dtnb rna, Eif4g1 rna, Morc2a rna, Opn5 rna, Anapc2 rna, Lrrc33 rna, Rabggtb rna, Pdia6 rna, Tcf3 rna, Glt8d1 rna, Wdr61 rna, Inhbb rna, Adnp2 rna, Ilf3 rna, Ubp1 rna, Ranbp3 rna, R3hdm1 rna, Mcm7 rna, Xrn2 rna, Hiat1 rna, Mcm4 rna, Pa2g4 rna, P2rx4 rna, Dand5 rna, Slc29a1 rna, Elovl1 rna, Ccna2 rna, Rbm38 rna, Dtymk rna, Appbp2 rna, ORF61 rna, Mef2d rna, Mkrn1 rna, Tkt rna, Ddx49 rna, Dgkz rna, Amy1 rna, Nat10 rna, Ankzf1 rna, Cabin1 rna, Ptp4a2 rna, Lactb2 rna, Pml rna, Imp3 rna, Polr2d rna, Bst2 rna, Emd rna, 2010204K13Rik rna, D4Wsu53e rna, Lrrc71 rna, Rcl1 rna, Arhgap23 rna, Ahcy rna, Bhlhe40 rna, Cyb5r1 rna, Bag3 rna, Ivns1abp rna, Lphn1 rna, Ak2 rna, Spcs3 rna, Tug1 rna, Nedd8 rna, B4galt1 rna, Pitpnm2 rna, 2410001C21Rik rna, Actc1 rna, Rasal1 rna, Rnf123 rna, TDPOZ1 rna, 1300001I01Rik rna, Xrcc6bp1 rna, Rer1 rna, Cyb5b rna, Pcnp rna, Stmn1 rna, Nup62 rna, Gna11 rna, Ncapd2 rna, Dpp7 rna, Vipas39 rna, Arfgap1 rna, Cd72 rna, Mll2 rna, Klhdc2 rna, Mll3 rna, Rmnd1 rna, 2810008D09Rik rna, Wdr77 rna, Slc35c2 rna, Tlk2 rna, Pdcd6 rna, Irf3 rna, Rgl2 rna, Rrnad1 rna, Clk1 rna, BC005624 rna, Zcchc17 rna, Fermt3 rna, Dync1li1 rna, Ing4 rna, Ace rna, Mettl22 rna, Tef rna, Dnaja3 rna, Pafah1b3 rna, Pdcd11 rna, Atp2a1 rna, Sall1 rna, Ctsa rna, Atg4d rna, Rbm6 rna, Slc25a12 rna, Psmb7 rna, Dctn2 rna, Ino80 rna, Chtop rna, Fbxl3 rna, Bmi1 rna, Csnk1d rna, Arl1 rna, Clcn4-2 rna, Tuba3a rna, Oxct1 rna, Trim25 rna, Tbc1d23 rna, Pnp rna, Mbtd1 rna, Trim11 rna, Akt3 rna, Kif1c rna, Prpsap1 rna, Smap2 rna, Larp1 rna, Olfr456 rna, Supt4h1 rna, Spata2 rna, Uhrf1bp1l rna, Sae1 rna). rna immunoprecipitation, B cell, spleen, PMID 23553835